One subsystem of iSynCJ816, a genome-scale metabolic model of Synechocystis sp. PCC 6803: 17 reactions and 50 genes.
The model file names no subsystems; reactions are grouped by the subsystem or pathway that their identifiers have in BiGG, VMH, KEGG or MetaCyc, so a group may be only a fragment of its pathway.

1. Sulfate transport via ABC system (periplasm), EC 3.6.3.25
   ATP C10H12N5O13P3 [cytosol] + H2O [cytosol] + Sulfate [periplasm] → ADP C10H12N5O10P2 [cytosol] + H+ [cytosol] + Phosphate [cytosol] + Sulfate [cytosol]
   Genes: SGL_RS17140 and cysT [SGL_RS17150] and cysW [SGL_RS17155] and SGL_RS17160

2. Manganese Mn2 transport via ABC system periplasm, EC 3.6.3.35
   ATP C10H12N5O13P3 [cytosol] + H2O [cytosol] + Manganese [periplasm] → ADP C10H12N5O10P2 [cytosol] + H+ [cytosol] + Manganese [cytosol] + Phosphate [cytosol]
   Genes: SGL_RS08820 and SGL_RS08815 and SGL_RS08810

3. Potassium ABC transporter (periplasm), EC 3.6.3.10, 3.6.3.12
   ATP C10H12N5O13P3 [cytosol] + H2O [cytosol] + Potassium [periplasm] → ADP C10H12N5O10P2 [cytosol] + H+ [cytosol] + Potassium [cytosol] + Phosphate [cytosol]
   Genes: kdpA [SGL_RS08865] and kdpB [SGL_RS08870] and kdpC [SGL_RS08880] and SGL_RS08885 and SGL_RS13035

4. O2 transport via diffusion (periplasm)
   O2 [periplasm] ⇌ O2 [cytosol]

5. Nickel transport via ABC system (uptake, periplasm), EC 3.6.3.24
   ATP C10H12N5O13P3 [cytosol] + H2O [cytosol] + Nickel [periplasm] → ADP C10H12N5O10P2 [cytosol] + H+ [cytosol] + Nickel [cytosol] + Phosphate [cytosol]
   Genes: cbiM [SGL_RS14435] and cbiQ [SGL_RS14430] and SGL_RS14425 and SGL_RS10365 and SGL_RS08060 and SGL_RS13290

6. Iron (II) transport via ABC system (periplasm)
   ATP C10H12N5O13P3 [cytosol] + Fe2+ [periplasm] + H2O [cytosol] → ADP C10H12N5O10P2 [cytosol] + Fe2+ [cytosol] + H+ [cytosol] + Phosphate [cytosol]
   Genes: feoB [SGL_RS05125]

7. Calcium (Ca+2) transport out via proton antiport (periplasm)
   Calcium [cytosol] + H+ [periplasm] → Calcium [periplasm] + H+ [cytosol]
   Genes: SGL_RS10015

8. Magnesium (Mg+2) ABC transporter (ubtake, periplasm), EC 3.6.3.2
   ATP C10H12N5O13P3 [cytosol] + H2O [cytosol] + Magnesium [periplasm] → ADP C10H12N5O10P2 [cytosol] + H+ [cytosol] + Magnesium [cytosol] + Phosphate [cytosol]
   Genes: SGL_RS13435 and mgtE [SGL_RS06105]

9. Iron (III) transport via ABC system (periplasm to cytoplasm), EC 3.6.3.30
   ATP C10H12N5O13P3 [cytosol] + Iron (Fe3+) [periplasm] + H2O [cytosol] → ADP C10H12N5O10P2 [cytosol] + Iron (Fe3+) [cytosol] + H+ [cytosol] + Phosphate [cytosol]
   Genes: (SGL_RS09045 and SGL_RS09040 and SGL_RS09035 and SGL_RS10355) or (SGL_RS03245 and SGL_RS15495 and SGL_RS12585 and SGL_RS10355)

10. Sodium transport out via proton antiport (cytoplasm to periplasm)
   H+ [periplasm] + Sodium [cytosol] ⇌ H+ [cytosol] + Sodium [periplasm]
   Genes: SGL_RS08850 or SGL_RS11825 or SGL_RS04015 or SGL_RS14155 or SGL_RS14400 or SGL_RS14920

11. Molybdate transport via ABC system (periplasm), EC 3.6.3.29
   ATP C10H12N5O13P3 [cytosol] + H2O [cytosol] + Molybdate [periplasm] → ADP C10H12N5O10P2 [cytosol] + H+ [cytosol] + Molybdate [cytosol] + Phosphate [cytosol]
   Genes: modA [SGL_RS16435] and modB [SGL_RS16430]

12. Potassium transport in via proton symport (periplasm)
   H+ [periplasm] + Potassium [periplasm] → H+ [cytosol] + Potassium [cytosol]
   Genes: (SGL_RS16795 and SGL_RS09315) and SGL_RS13035

13. Phosphate transport via ABC system (uptake, periplasm), EC 3.6.3.27
   ATP C10H12N5O13P3 [cytosol] + H2O [cytosol] + Phosphate [periplasm] → ADP C10H12N5O10P2 [cytosol] + H+ [cytosol] + 2 Phosphate [cytosol]
   Genes: (SGL_RS15060 and SGL_RS14205 and pstS [SGL_RS14200] and pstC [SGL_RS14195] and pstA [SGL_RS14190] and pstB [SGL_RS14185] and pstB [SGL_RS14180]) or (pstS [SGL_RS08390] and pstC [SGL_RS08395] and pstA [SGL_RS08400] and pstB [SGL_RS08405])

14. Zinc (Zn+2) transport via ABC system (periplasm), EC 3.6.3.5
   ATP C10H12N5O13P3 [cytosol] + H2O [cytosol] + Zinc [periplasm] → ADP C10H12N5O10P2 [cytosol] + H+ [cytosol] + Phosphate [cytosol] + Zinc [cytosol]
   Genes: SGL_RS04620 and SGL_RS04625 and SGL_RS04630

15. Zinc (Zn+2) ABC transporter, efflux (periplasm), EC 3.6.3.5
   ATP C10H12N5O13P3 [cytosol] + H2O [cytosol] + Zinc [cytosol] → ADP C10H12N5O10P2 [cytosol] + H+ [cytosol] + Phosphate [cytosol] + Zinc [periplasm]
   Genes: cadA [SGL_RS16100] or SGL_RS16085

16. Cobalt (Co+2) ABC transporter (periplasm)
   ATP C10H12N5O13P3 [cytosol] + Co2+ [cytosol] + H2O [cytosol] → ADP C10H12N5O10P2 [cytosol] + Co2+ [periplasm] + H+ [cytosol] + Phosphate [cytosol]
   Genes: (cbiM [SGL_RS14435] and cbiQ [SGL_RS14430] and SGL_RS14425 and SGL_RS10365 and SGL_RS08060 and SGL_RS13290) or SGL_RS16085

17. Cobalt II transport via ABC system periplasm I
   ATP C10H12N5O13P3 [cytosol] + Co2+ [periplasm] + H2O [cytosol] → ADP C10H12N5O10P2 [cytosol] + Co2+ [cytosol] + H+ [cytosol] + Phosphate [cytosol]
   Genes: cbiM [SGL_RS14435] and cbiQ [SGL_RS14430] and SGL_RS14425 and SGL_RS10365 and SGL_RS08060 and SGL_RS13290

Subsystem: Inorganic Ion Transport and Metabolism